Organism: Homo sapiens
Type: enzyme
General function: Involved in proton-transporting ATPase activity, rotational mechanism
Domains: ATP-synt_F (PF01990)

Associated metabolites
Adenosine triphosphate; ADP; Phosphate; Water

Gene Ontology
Component: macromolecular complex; protein complex; proton-transporting v-type atpase, v1 domain; proton-transporting two-sector atpase complex, catalytic domain
Function: monovalent inorganic cation transmembrane transporter activity; hydrogen ion transporting atp synthase activity, rotational mechanism; transmembrane transporter activity; substrate-specific transmembrane transporter activity; ion transmembrane transporter activity; cation transmembrane transporter activity; inorganic cation transmembrane transporter activity; hydrogen ion transmembrane transporter activity; proton-transporting atpase activity, rotational mechanism; transporter activity
Process: nucleobase, nucleoside and nucleotide metabolic process; metabolic process; nitrogen compound metabolic process; atp synthesis coupled proton transport; cellular nitrogen compound metabolic process; nucleobase, nucleoside, nucleotide and nucleic acid metabolic process; nucleoside phosphate metabolic process; nucleotide metabolic process; atp biosynthetic process; purine nucleotide metabolic process; purine nucleotide biosynthetic process; purine nucleoside triphosphate biosynthetic process; purine ribonucleoside triphosphate biosynthetic process

References
PMID 12690205, PMID 11181995

Protein: ATPase, H+ transporting, lysosomal 14kDa, V1 subunit F (gene ATP6V1F, UniProt A4D1K0, HMDBP09537, locus 7q32); also called SubName: ATPase, H+ transporting, lysosomal 14kDa, V1 subunit F, isoform CRA_a, SubName: cDNA, FLJ92503, Homo sapiens ATPase, H+ transporting, lysosomal 14kDa, V1 subunit F(ATP6V1F), mRNA